Organism: Bacillus cereus ATCC 14579
Source: RegPrecise 3
Regulator type: Transcription factor
Regulation mode: activator
Size: 1 genes in 1 operons
Method: comparative genomics reconstruction; positions are relative to the first gene's start codon

Regulated operons:
- citH. Site: TGAACAAAATGAACAAAA at -156 (score 4.7). Genes: citH (BC0562): Ca2+/citrate complex secondary transporter.

Regulon: CitT regulon
Biological process: Citrate utilization
Effector: Citrate
Regulator family: CitB
Regulator locus tag: BC0561
Regulog: CitT - Bacillales
